MNXR153606: fucose rhamnose rhamnose phenol phthiocerol dimycocerosate synthesis

Reaction: GDP (MNXM1103285) + Fucose rhamnose rhamnose phenol phthiocerol dimycocerosate (Mtb) (MNXM7363) = GDP-L-fucose (MNXM1106004) + Rhamnose rhamnose phenol phthiocerol dimycocerosate (Mtb) (MNXM7742)
Not balanced or not checked.
Compounds:
- GDP (MNXM1103285; chebi:58189), C10H12N5O11P2, charge -3, SMILES NC1=NC2=C(N=CN2[C@@H]2O[C@H](COP(=O)([O-])OP(=O)([O-])[O-])[C@@H](O)[C@H]2O)C(=O)N1
- Fucose rhamnose rhamnose phenol phthiocerol dimycocerosate (Mtb) (MNXM7363; biggM:frrppdima)
- GDP-L-fucose (MNXM1106004; seedM:cpd00272), C16H23N5O15P2, charge -2, SMILES C[C@@H]1O[C@@H](OP(=O)([O-])OP(=O)([O-])OC[C@H]2O[C@@H](N3C=NC4=C3N=C(N)NC4=O)[C@H](O)[C@@H]2O)[C@@H](O)[C@H](O)[C@@H]1O
- Rhamnose rhamnose phenol phthiocerol dimycocerosate (Mtb) (MNXM7742; biggM:rrppdima)

The same reaction in each source database:
- ModelSEED rxn10727 (fucose rhamnose rhamnose phenol phthiocerol dimycocerosate synthesis; FRRPPDIMAS): GDP-L-fucose + rhamnose rhamnose phenol phthiocerol dimycocerosate (Mtb) = GDP + fucose rhamnose rhamnose phenol phthiocerol dimycocerosate (Mtb)
